Caption: Pks+ E. coli promote tumorigenesis in an inflamed environment. Adapted from reference [].The color scale on the left indicates oxygen (O2) levels. (a) The healthy intestine harbors a diverse and dynamic microbial community (microbiota) which is dominated by obligate anaerobes (in white, green or blue); the expression of peroxisome proliferator-activated receptor gamma (PPAR-γ) in intestinal epithelial cells (IECs) activates mitochondrial bioenergetics that consume O2, and thereby maintains epithelial hypoxia (O2 level < 1%). (b) In the inflamed intestine, nuclear factor kappa B (NF-κB) plays an important role for the transition from inflammation to malignancy. NF-κB induces interleukin 6 (IL-6) which promotes IEC proliferation, the inhibition of apoptosis, and other pro-tumorigenic pathway; the activation of tumor necrosis factor (TNF) enhances the activation of NF-κB, resulting in de-differentiation of IEC and facilitation of tumor initiation. NF-κB induces the generation of reactive oxygen species (ROS) which increase epithelial oxygenation. A lower PPAR-γ expression also leads to a higher epithelial oxygenation. The increased O2 level benefits the expansion of facultative anaerobic Enterobacteriaceae, including pks+ E. coli (in yellow; other Enterobacteriaceae are in orange). Inducible nitric oxide synthase (iNOS) is expressed at a high level during intestinal inflammation, resulting in an elevated production of nitric oxide (NO) which generates nitrate (NO3−); NO3− boosts the growth of pks+ E. coli. The increased concentration of microbiota-derived formate enhances E. coli fitness in the inflamed intestine. Biofilm formation and intestinal barrier dysfunction are often found in colitis, which promote pks+ E. coli contact with IEC and invasion. Colibactin produced by pks+ E. coli causes DNA damages which lead to the mutations in genes, such as APC and miR-34a. This results in colorectal cancer (CRC) cells which are characterized by Wnt-independent growth, enhanced proliferation and impaired differentiation.
Paper: Tackling the Threat of Cancer Due to Pathobionts Producing Colibactin: Is Mesalamine the Magic Bullet?. Min Tang-Fichaux, et al. Toxins (Basel). 2021 Dec;13(12):897. PMC8703417, F2
Pathway figure: Tackling the Threat of Cancer Due to Pathobionts Producing Colibactin: Is Mesalamine the Magic Bullet?
